SARS-CoV-2 spike protein binding to ACE2 receptors expressed on pericytes leads to endothelial cell dysfunction, microvascular injury and myocardial infarction.
Adverse outcome pathway 426, AOP-Wiki. Short name: Pericytes possess a key role in the heart injury by COVID-19.

Events in order:
1. Molecular initiating event: Binding to ACE2 [molecular level]
2. Key event: Heart failure [organ level]
3. Key event: SARS-CoV-2 cell entry [cellular level]
4. Key event: Increased inflammatory immune responses [tissue level]
5. Key event: Endothelial cell dysfunction [cellular level]
6. Key event: Induced, dysfunction of microcirculation [organ level]
7. Key event: Impaired mechanotransduction of pericytes [cellular level]
8. Key event: Pericyte dysfunction [cellular level]
9. Key event: Increased ACE2 expression [molecular level]
10. Adverse outcome: Myocardial Infarction [organ level]

Evidence for chemical initiation (Binding to ACE2):
Receptor recognition is an essential determinant of molecular level in this AOP. ACE2 was reported as an entry receptor for SARS-CoV-2. The viral entry process is mediated by the envelope-embedded surface-located spike (S) glycoprotein. Jun Lan and Walls, A.C et al (Nature 581, 215–220; Cell 180, 281–292) demonstrated a critical initial step of infection at the molecular level from the interaction of ACE2 and S protein. ACE2 has shown that receptor binding affinity to S protein is nM range. To elucidate the interaction between the SARS-CoV-2 RBD and ACE2 at a higher resolution, they also determined the structure of the SARS-CoV-2 RBD–ACE2 complex using X-ray crystallography. The expression and distribution of the ACE2 in human body may indicate the potential infection of SARS-CoV-2. Through the developed single-cell RNA sequencing (scRNA-Seq) technique and single-cell transcriptomes based on the public database, researchers analyzed the ACE2 RNA expression profile at single-cell resolution. High ACE2 expression was identified in type II alveolar cells (Zou, X. et al. Front. Med.2020)
SARS-CoV-2 belongs to the Coronaviridae family, which includes evolutionary related enveloped (+) strand RNA viruses of vertebrates, such as seasonal common coronaviruses, SARS-CoV and CoV-NL63, SARS-CoV (Kim Young Jun et al)
Human viruses strains | Genus | Major cell receptor | First report | Animal reservoir | Intermediate host | Pathology | Diagnostic test | Evidence
HCoV-NL63 | Alphacoronavirus | ACE2 | 2004 | Bat | Unknown | Mild respiratory tract illness | RT-PCR, IF, ELISA, WB | Strong
SARS-CoV | Betacoronavirus | ACE2 | 2003 | Bat | Pangolin | Severe acute respiratory syndrome | RT-PCR, IF, ELISA, WB | Strong
SARS-CoV-2 | Betacoronavirus | ACE2 | 2020 | Bat | Pangolin | Severe acute respiratory syndrome | RT-PCR, IF, ELISA, WB | Strong